SynGO synapse annotation of Lzts3
Organism: Rattus norvegicus
Type: Gene Ontology causal activity model
Rationale: Fig.4: "Analysis of dendritic spines after ProSAPiP1 overexpression and knockdown in mature primary hippocampal neurons" - "We found that overall spine number (Figure (Figure4A,4A, left panel) and the percentage of filopodia (Figure (Figure4A,4A, right panel) were reduced after ProSAPiP1 overexpression." - "The effects on spine density and morphology after ProSAPiP1 knockdown were not as strong; we only found a slight, but significant decrease in the number of mushroom-like spines (Figure (Figure4B,4B, right panel)." - "Taken together, these data implicate that a postsynaptic ProSAPiP1/SPAR module promotes the maturation of dendritic spines.". Experimental description: - "Primary hippocampal neurons were prepared from rat embryos at E18/E19..." - Overexpressed Lzts3; Prosapip1 is of rat species (traced back to PMID:16522626): " Cloning of a Full-length Rat ProSAPiP1 cDNA"

Annotated activities:
1. activity of Lzts3 [RNAi, cell-based assay, confocal microscopy, over expression analysis: PMID 27252646]
   part of: regulation of postsynapse assembly (occurs in glutamatergic synapse (part of hippocampal formation)) [PMID 27252646]

Gene products: Lzts3